Reaction: ATP + Cellobiose <=> ADP + G10518
KEGG reaction R06176

Equation
ATP + Cellobiose <=> ADP + G10518

Compounds
ATP (C00002, C10H16N5O13P3)

Enzymes
beta-glucoside kinase (EC 2.7.1.85)

Comment
Same as: R01441
